Text mining of the figure suggests these Homo sapiens genes: IFNAR2, TLR4, IFNAR1, MYD88, TLR3, TYK2, JAK1, IRF7, GRIP1, IRF3, IRF9

Caption: A shared coregulator GRIP1 in the GR and type I IFN signaling networks. The three panels depict a GR signaling pathway (right) and the TLR3/4-induced type I IFN production (center) and signaling (left) cascades. The GRIP1 domain structure is diagrammed at the bottom center. Detailed description in the text. MKK, MAPK kinase; IKK, IkB kinase; JNK, Jun kinase; Tyk2, tyrosine kinase-2; MyD88, myeloid differentiation primary response gene 88; TRIF, TIR-domain-containing adapter-inducing IFN-β.
Paper: Minireview: Glucocorticoids in Autoimmunity: Unexpected Targets and Mechanisms. Jamie R. Flammer, et al. Mol Endocrinol.  July 1, 2011;25(7):1075-1086. PMC5417249, Fig. 1
Pathway figure: Shared coregulator GRIP1 in the GR and type I IFN signaling networks
